SLC5A2 (Homo sapiens): relations recorded in HumanCyc
Pathway Commons derived these pairs by rule from the database's reactions. Any PMIDs belong to those reactions, and may not test the pair.

SLC5A2 catalyses a step that follows the step catalysed by ATP1A1 [PMID 1372904, 1415574, 2430951, 2477373, 2559024, 2838329 and 25 more]; ATP1A2 [PMID 1372904, 1415574, 2430951, 2477373, 2559024, 2838329 and 25 more]; ATP1A3 [PMID 1372904, 1415574, 2430951, 2477373, 2559024, 2838329 and 25 more]; ATP1A4 [PMID 1372904, 1415574, 2430951, 2477373, 2559024, 2838329 and 25 more]; ATP1B1 [PMID 1372904, 1415574, 2430951, 2477373, 2559024, 2838329 and 25 more]; ATP1B2 [PMID 1372904, 1415574, 2430951, 2477373, 2559024, 2838329 and 25 more]; ATP1B3 [PMID 1372904, 1415574, 2430951, 2477373, 2559024, 2838329 and 25 more]; FXYD2 [PMID 1415574, 2430951, 2477373, 2559024, 2838329, 8798450 and 16 more]; NKAIN1; NKAIN2; NKAIN3; NKAIN4; SLC24A2 [PMID 1372904, 1415574, 7537337, 7789985, 8282810, 9478004 and 9 more]; SLC24A3 [PMID 1372904, 1415574, 7537337, 7789985, 8282810, 9478004 and 9 more]; SLC24A4; SLC24A5; SLC8A1; SLC8A2 [PMID 1372904, 1415574, 2484986, 7537337, 7789985, 8282810 and 5 more].
SLC5A2 catalyses a step that precedes the step catalysed by ATP1A1 [PMID 1372904, 1415574, 2430951, 2477373, 2559024, 2838329 and 24 more]; ATP1A2 [PMID 1372904, 1415574, 2430951, 2477373, 2559024, 2838329 and 24 more]; ATP1A3 [PMID 1372904, 1415574, 2430951, 2477373, 2559024, 2838329 and 24 more]; ATP1A4 [PMID 1372904, 1415574, 2430951, 2477373, 2559024, 2838329 and 24 more]; ATP1B1 [PMID 1372904, 1415574, 2430951, 2477373, 2559024, 2838329 and 24 more]; ATP1B2 [PMID 1372904, 1415574, 2430951, 2477373, 2559024, 2838329 and 24 more]; ATP1B3 [PMID 1372904, 1415574, 2430951, 2477373, 2559024, 2838329 and 24 more]; FXYD2 [PMID 1415574, 2430951, 2477373, 2559024, 2838329, 8798450 and 14 more]; NKAIN1; NKAIN2; NKAIN3; NKAIN4; SLC24A2 [PMID 1372904, 1415574, 7537337, 7789985, 8282810, 9478004 and 9 more]; SLC24A3 [PMID 1372904, 1415574, 7537337, 7789985, 8282810, 9478004 and 9 more]; SLC24A4; SLC24A5 [PMID 1415574, 11133510, 12590146, 12885248, 14614622, 15607332 and 4 more]; SLC8A1; SLC8A2 [PMID 1372904, 1415574, 2484986, 7537337, 7789985, 8282810 and 5 more].
SLC5A2 controls transport of the chemical D-glucose; sodium(1+) [PMID 1415574, 11133510, 12590146, 12885248, 14614622, 15607332 and 1 more].